# Glycylpeptide N-tetradecanoyltransferase (gene NMT2, UniProt Q2KIZ5, BMDBP01082)

Organism: Bos taurus
Type: enzyme
General function: Involved in glycylpeptide N-tetradecanoyltransferase ac
Specific function: Adds a myristoyl group to the N-terminal glycine residue of certain cellular proteins.

## Associated metabolites
Tetradecanoyl-CoA